One subsystem of Kulyashov2020 - Genome-Scale Metabolic Model for Geobacillus icigianus (BioModels BIOMD0000001091), a genome-scale metabolic model of Geobacillus icigianus: 43 reactions and 80 genes.
The model assigns no subsystems; reactions are grouped by the KEGG pathway of their KEGG reaction, so a group may be only a fragment of its pathway.

reaction | equation | compartment | EC | gene rule | PMID
Creatinine iminohydrolase | Creatinine + H2O + H+ ⇌ N-Methylhydantoin + NH3 | cytosol | 3.5.4.1, 3.5.4.21 | EP10_18260 | -
1-Pyrroline-4-hydroxy-2-carboxylate aminohydrolase (decyclizing) | 2,5-Dioxopentanoate + NH3 → 1-Pyrroline-4-hydroxy-2-carboxylate + H2O + H+ | cytosol | 3.5.4.22 | EP10_18270 | -
R07418 | gamma-glutamyl-gamma-butyraldehyde + H2O + NADP → gamma-Glutamyl-GABA + 2 H+ + NADPH | cytosol | 1.2.1.- | EP10_17245 and KFX31171.1 | -
4-(Glutamylamino)butanoate amidohydrolase | gamma-Glutamyl-GABA + H2O ⇌ GABA + L-Glutamate | cytosol | 3.5.1.94 | KFX31791.1 | -
L-Arginine:4-aminobutanoate amidinotransferase | GABA + L-Arginine ⇌ 4-Guanidinobutanoate + Ornithine | cytosol | 2.1.4.1 | KFX33111.1 and EP10_10320 | -
N2-Acetyl-L-ornithine:L-glutamate N-acetyltransferase | N-Acetylornithine + L-Glutamate ⇌ N-Acetyl-L-glutamate + Ornithine | cytosol | 2.3.1.35 | EP10_03420 | -
ATP:N-acetyl-L-glutamate 5-phosphotransferase | N-Acetyl-L-glutamate + ATP ⇌ n-acetylglutamyl-phosphate + ADP | cytosol | 2.7.2.8 | (KFX35633.1 and EP10_03425) or (KFX35633.1 and EP10_03425) | -
N-acetyl-L-glutamate-5-semialdehyde:NADP+ 5-oxidoreductase (phosphrylating) | n-acetylglutamyl-phosphate + H+ + NADPH → 2-Acetamido-5-oxopentanoate + NADP + Phosphate | cytosol | 1.2.1.38 | KFX35631.1 and EP10_03415 | -
N2-Acetyl-L-ornithine:2-oxoglutarate aminotransferase | N-Acetylornithine + 2-Oxoglutarate ⇌ 2-Acetamido-5-oxopentanoate + L-Glutamate | cytosol | 2.6.1.11 | EP10_03430 and KFX35634.1 and KFX31746.1 | -
ATP:L-glutamate 5-phosphotransferase | ATP + L-Glutamate ⇌ ADP + L-Glutamyl 5-phosphate | cytosol | 2.7.2.11 | EP10_05970 | -
L-glutamate-5-semialdehyde:NADP+ 5-oxidoreductase (phosphorylating) | L-Glutamyl 5-phosphate + H+ + NADPH → L-Glutamate5-semialdehyde + NADP + Phosphate | cytosol | 1.2.1.41 | EP10_05965 and KFX34820.1 | -
R03314 | L-Glutamate5-semialdehyde → 1-Pyrroline-5-carboxylate + H2O + H+ | cytosol | - | - | -
Proline dehydrogenase | FAD + L-Proline ⇌ 1-Pyrroline-5-carboxylate + FADH2 | cytosol | 1.5.99.8 | EP10_03760 | -
(S)-1-pyrroline-5-carboxylate:NAD+ oxidoreductase | 1-Pyrroline-5-carboxylate + 2 H2O + NAD ⇌ L-Glutamate + H+ + NADH | cytosol | 1.5.1.12 | EP10_18685 | -
acetyl-CoA:L-glutamate N-acetyltransferase | Acetyl-CoA + L-Glutamate → N-Acetyl-L-glutamate + CoA + H+ | cytosol | 2.3.1.1 | KFX35632.1 and EP10_03420 | -
L-glutamate:NAD+ oxidoreductase (deaminating) | L-Glutamate + H2O + NAD ⇌ 2-Oxoglutarate + H+ + NADH + NH3 | cytosol | 1.4.1.3, 1.4.1.2, 1.4.1.4 | EP10_12170 and EP10_02065 | -
L-Glutamate:NADP+ oxidoreductase (deaminating) | L-Glutamate + H2O + NADP ⇌ 2-Oxoglutarate + H+ + NADPH + NH3 | cytosol | 1.4.1.3, 1.4.1.4 | EP10_02065 | -
L-Ornithine:2-oxo-acid aminotransferase | 2-Oxoglutarate + Ornithine ⇌ L-Glutamate5-semialdehyde + L-Glutamate | cytosol | 2.6.1.13 | EP10_18690 | -
L-Glutamate 5-semialdehyde:NAD+ oxidoreductase | L-Glutamate5-semialdehyde + H2O + NAD → L-Glutamate + 2 H+ + NADH | cytosol | 1.5.1.12, 1.2.1.88 | EP10_18685 | -
L-Glutamate:ammonia ligase (ADP-forming) | ATP + L-Glutamate + NH3 → ADP + L-Glutamine + H+ + Phosphate | cytosol | 6.3.1.2 | (KFX31223.1 and KFX31412.1) or (EP10_15795 and EP10_17525) | -
L-Proline:NADP+ 5-oxidoreductase | NADP + L-Proline ⇌ 1-Pyrroline-5-carboxylate + 2 H+ + NADPH | cytosol | 1.5.1.2 | (EP10_18440 and KFX30946.1) or EP10_05290 | -
L-Proline:NAD+ 5-oxidoreductase | NAD + L-Proline ⇌ 1-Pyrroline-5-carboxylate + 2 H+ + NADH | cytosol | 1.5.1.2 | EP10_18440 and KFX30946.1 | -
L-ornithine carboxy-lyase (putrescine-forming) | H+ + Ornithine → CO2 + Putrescine | cytosol | 4.1.1.17 | KFX30918.1 and EP10_18290 | -
S-adenosylmethioninamine:putrescine 3-aminopropyltransferase | S-Adenosylmethioninamine + Putrescine → 5-Methylthioadenosine + H+ + Spermidine | cytosol | 2.5.1.16 | EP10_13715 and KFX31813.1 and KFX33943.1 and EP10_08015 | -
L-ornithine ammonia-lyase (cyclizing; L-proline-forming) | Ornithine → NH3 + L-Proline | cytosol | 4.3.1.12 | KFX33536.1 | -
L-Arginine:glycine amidinotransferase | L-Arginine + Glycine ⇌ Glycocyamine + Ornithine | cytosol | 2.1.4.1 | KFX33111.1 and EP10_10320 | -
Carbamoyl-phosphate:L-ornithine carbamoyltransferase | Carbamoylphosphate + Ornithine → Citrulline + H+ + Phosphate | cytosol | 2.1.3.3 | EP10_03445 and KFX35637.1 | -
L-Citrulline:L-aspartate ligase (AMP-forming) | L-Aspartate + ATP + Citrulline ⇌ AMP + L-Argininosuccinate + 2 H+ + PPi | cytosol | 6.3.4.5 | EP10_07385 and KFX34240.1 | -
2-(Nomega-L-arginino)succinate arginine-lyase (fumarate-forming) | L-Argininosuccinate ⇌ L-Arginine + Fumarate | cytosol | 4.3.2.1 | KFX34239.1 and EP10_07380 | -
L-arginine carboxy-lyase (agmatine-forming) | L-Arginine + H+ → Agmatine + CO2 | cytosol | 4.1.1.19 | EP10_14330 and KFX31625.1 and KFX36496.1 | -
Agmatine amidinohydrolase | Agmatine + H2O → Putrescine + Urea | cytosol | 3.5.3.11 | EP10_13720 and KFX31814.1 and KFX34701.1 | -
Urea amidohydrolase | H2O + 2 H+ + Urea → CO2 + 2 NH3 | cytosol | 3.5.1.5 | (EP10_06165 and EP10_06160 and EP10_06170) or (KFX34710.1 and EP10_06145 and KFX34712.1 and KFX34711.1 and KFX34709.1 and EP10_06155 and EP10_06140 and EP10_06150) | -
Creatine amidinohydrolase | Creatine + H2O ⇌ Sarcosine + Urea | cytosol | 3.5.3.3 | EP10_06095 | -
L-Arginine amidinohydrolase | L-Arginine + H2O → Ornithine + Urea | cytosol | 3.5.3.1 | EP10_17840 and KFX31047.1 and KFX32990.1 | -
L-Arginine,NADPH:oxygen oxidoreductase (N-(omega)-hydroxyarginine-forming) | L-Arginine + H+ + NADPH + O2 → H2O + NADP + N-(omega)-Hydroxyarginine | cytosol | 1.14.13.39 | KFX31389.1 and EP10_15650 | -
4-Guanidinobutanamide amidohydrolase | 4-Guanidinobutanamide + H2O → 4-Guanidinobutanoate + NH3 | cytosol | 3.5.1.4 | EP10_00115 | -
Carbon-dioxide:ammonia ligase (ADP-forming,carbamate-phosphorylating) | 2 ATP + CO2 + H2O + NH3 ⇌ 2 ADP + Carbamoylphosphate + 3 H+ + Phosphate | cytosol | 6.3.4.16 | EP10_13800 | -
carbamoyl-phosphate:N2-acetyl-L-ornithine carbamoyltransferase | N-Acetylornithine + Carbamoylphosphate → N-Acetyl-L-citrulline + H+ + Phosphate | cytosol | 2.1.3.9 | EP10_17550 and KFX31227.1 | -
trans-4-Hydroxy-L-proline:(acceptor) oxidoreductase | trans-4-Hydroxy-L-proline + FAD ⇌ 3-Hydroxy-L-1-pyrroline-5-carboxylate + FADH2 | cytosol | 1.5.-.- | EP10_03760 | -
4-Aminobutyraldehyde:NAD+ oxidoreductase | 4-Aminobutanal + H2O + NADP → GABA + 2 H+ + NADPH | cytosol | 1.2.1.3 | KFX35753.1 and EP10_03375 and KFX31007.1 and KFX31370.1 and EP10_02870 and KFX34696.1 and KFX35669.1 and EP10_18170 | -
4-aminobutanal:NAD+ 1-oxidoreductase | 4-Aminobutanal + H2O + NAD → GABA + 2 H+ + NADH | cytosol | 1.2.1.19, 1.2.1.-, 1.2.1.3 | (KFX35753.1 and EP10_03375 and KFX31007.1 and EP10_02870 and KFX31370.1 and KFX34696.1 and KFX35669.1 and EP10_18170) or (EP10_17245 and KFX31171.1) | -
rxn05126 | gamma-glutamyl-gamma-butyraldehyde + H2O + NAD → gamma-Glutamyl-GABA + 2 H+ + NADH | cytosol | 1.2.1.- | EP10_17245 and KFX31171.1 | -
S-adenosyl-L-methionine carboxy-lyase [(5-deoxy-5-adenosyl)(3-aminopropyl)methylsulfonium-forming] | S-Adenosyl-L-methionine + H+ → S-Adenosylmethioninamine + CO2 | cytosol | 4.1.1.50 | EP10_07225 | -

Subsystem: Arginine and proline metabolism